Curated chemical-gene interactions, Comparative Toxicogenomics Database
Organism: organism not stated

The compound results in decreased activity of protein:
- GRIA3 (PMID 11429388)

Compound: n-pentanol (MeSH C024999)
